Organism: Candida parapsilosis CDC317
Source: YEASTRACT+
Targets: 45 genes: 0 with DNA binding evidence, 45 with expression evidence, 0 with both
Sign: positive means that the factor raises the gene's expression

RNA-seq analysis - TF GOF vs WT (indirect evidence; PMID 37666448). Strain Cp38-CpTAC1WT. Condition: Routine propagation: YPD; 30 degrees C. RNA-seq condition: RPMI 1640 + MOPS buffer + 2% glucose, pH 7.0; 35 degrees C; 24 h static; inoculum per CLSI M27-A4 guidelines;. Genes positively regulated (21):
CDR1, CPAR2_206490, CPAR2_208530, CSA1, CPAR2_300130, CPAR2_301450, CDR1B, CPAR2_400510, CPAR2_405470, CPAR2_407710, CPAR2_500500, CPAR2_500640, CPAR2_501350, CPAR2_502390, CPAR2_504120, CPAR2_603050, CPAR2_802720, CPAR2_805340, CPAR2_808370, GAP2, CPAR2_300010

RNA-seq analysis - TF GOF vs WT (indirect evidence; PMID 37666448). Strain Cp38-CpTAC1WT. Condition: Routine propagation: YPD; 30 degrees C. RNA-seq condition: RPMI 1640 + MOPS buffer + 2% glucose, pH 7.0; 35 degrees C; 24 h static; inoculum per CLSI M27-A4 guidelines;. Genes negatively regulated (21):
CPAR2_100480, CPAR2_103080, CPAR2_107580, CPAR2_108230, CPAR2_203720, CPAR2_206630, CPAR2_208580, CPAR2_209930, CPAR2_212360, CPAR2_403210, CPAR2_404070, CPAR2_406810, CPAR2_406830, CPAR2_500470, CPAR2_601840, MDR1B, SAP91, GRP2, NAG4, OYE32, CPAR2_302720

RNA-seq analysis - TF GOF vs WT (indirect evidence; PMID 37666448). Strain Cp35-CpTAC1WT. Condition: Routine propagation: YPD; 30 degrees C. RNA-seq condition: RPMI 1640 + MOPS buffer + 2% glucose, pH 7.0; 35 degrees C; 24 h static; inoculum per CLSI M27-A4 guidelines;. Genes positively regulated (3):
CPAR2_405740, CPAR2_702640, CPAR2_703250

Regulon: TAC1 regulon
Systematic name: CPAR2_303510
